Transport (pathway) (part 3 of 10)

ModelSEED model template for mycobacteria. Each reaction is followed by the functional roles that bring it into a model.

2 H+ [outside] + Malonate [outside] <=> 2 H+ [inside] + Malonate [inside] (rxn12569; gapfilling)
H+ [outside] + N-Acetylmethionine [outside] <=> H+ [inside] + N-Acetylmethionine [inside] (rxn12570; gapfilling)
H+ [outside] + Quinate [outside] <=> H+ [inside] + Quinate [inside] (rxn12571; gapfilling)
2 H+ [outside] + Citraconate [outside] <=> 2 H+ [inside] + Citraconate [inside] (rxn12572; gapfilling)
H+ [outside] + Epsilcapramine [outside] <=> H+ [inside] + Epsilcapramine [inside] (rxn12573; gapfilling)
H+ [outside] + D-Arabinose [outside] <=> H+ [inside] + D-Arabinose [inside] (rxn12574; gapfilling)
H+ [outside] + D-glucose-6-phosphate [outside] <=> H+ [inside] + D-glucose-6-phosphate [inside] (rxn12575; gapfilling)
H+ [outside] + gly-pro-L [outside] <=> H+ [inside] + gly-pro-L [inside] (rxn12576; gapfilling)
H+ [outside] + Lipoamide [outside] <=> H+ [inside] + Lipoamide [inside] (rxn12577; gapfilling)
H+ [outside] + Ursin [outside] <=> H+ [inside] + Ursin [inside] (rxn12578; gapfilling)
H+ [outside] + Thyminose [outside] <=> H+ [inside] + Thyminose [inside] (rxn12579; gapfilling)
H+ [outside] + Phosphotyrosine [outside] <=> H+ [inside] + Phosphotyrosine [inside] (rxn12580; gapfilling)
H+ [outside] + Mannan [outside] <=> H+ [inside] + Mannan [inside] (rxn12581; gapfilling)
H+ [outside] + Glucose-1-phosphate [outside] <=> H+ [inside] + Glucose-1-phosphate [inside] (rxn12582; gapfilling)
H+ [outside] + Dulcose [outside] <=> H+ [inside] + Dulcose [inside] (rxn12583; gapfilling)
H+ [outside] + Sulfanilic acid [outside] <=> H+ [inside] + Sulfanilic acid [inside] (rxn12584; gapfilling)
H+ [outside] + 2-Hydroxybutyrate [outside] <=> H+ [inside] + 2-Hydroxybutyrate [inside] (rxn12585; gapfilling)
H+ [inside] + Octopamine [outside] <=> H+ [outside] + Octopamine [inside] (rxn12586; gapfilling)
H+ [outside] + D-Mannitol [outside] <=> H+ [inside] + D-Mannitol [inside] (rxn12587; gapfilling)
H+ [outside] + tricarballylate [outside] <=> H+ [inside] + tricarballylate [inside] (rxn12588; gapfilling)
H+ [outside] + SALC [outside] <=> H+ [inside] + SALC [inside] (rxn12589; gapfilling)
H+ [outside] + trans-4-Hydroxy-L-proline [outside] <=> H+ [inside] + trans-4-Hydroxy-L-proline [inside] (rxn12590; gapfilling)
2 H+ [outside] + Tartrate [outside] <=> 2 H+ [inside] + Tartrate [inside] (rxn12591; gapfilling)
H+ [outside] + methanesulfonate [outside] <=> H+ [inside] + methanesulfonate [inside] (rxn12592; gapfilling)
H+ [outside] + Laminarin [outside] <=> H+ [inside] + Laminarin [inside] (rxn12593; gapfilling)
2 H+ [outside] + Ala-His [outside] <=> 2 H+ [inside] + Ala-His [inside] (rxn12594; gapfilling)
H+ [outside] + Tween 20 [outside] <=> H+ [inside] + Tween 20 [inside] (rxn12595; gapfilling)
2 H+ [inside] + Agmatine [outside] <=> 2 H+ [outside] + Agmatine [inside] (rxn12597; gapfilling)
H+ [outside] + CELB [outside] <=> H+ [inside] + CELB [inside] (rxn12598; gapfilling)
2 H+ [outside] + Mucic acid [outside] <=> 2 H+ [inside] + Mucic acid [inside] (rxn12599; gapfilling)
H+ [outside] + gly-glu-L [outside] <=> H+ [inside] + gly-glu-L [inside] (rxn12600; gapfilling)
H+ [outside] + L-Cysteate [outside] <=> H+ [inside] + L-Cysteate [inside] (rxn12602; gapfilling)
H+ [outside] + L-Methionine S-oxide [outside] <=> H+ [inside] + L-Methionine S-oxide [inside] (rxn12603; gapfilling)
H+ [outside] + Urocanate [outside] <=> H+ [inside] + Urocanate [inside] (rxn12604; gapfilling)
H+ [outside] + 1,2-Propanediol [outside] <=> H+ [inside] + 1,2-Propanediol [inside] (rxn12606; gapfilling)
H+ [inside] + Isobutylamine [outside] <=> H+ [outside] + Isobutylamine [inside] (rxn12607; gapfilling)
H+ [outside] + gly-asp-L [outside] <=> H+ [inside] + gly-asp-L [inside] (rxn12608; gapfilling)
H+ [outside] + Thiourea [outside] <=> H+ [inside] + Thiourea [inside] (rxn12609; gapfilling)
H+ [outside] + Glycerol 2-phosphate [outside] <=> H+ [inside] + Glycerol 2-phosphate [inside] (rxn12610; gapfilling)
2 H+ [outside] + N-Acetyl-L-glutamate [outside] <=> 2 H+ [inside] + N-Acetyl-L-glutamate [inside] (rxn12612; gapfilling)
H+ [outside] + D-Cysteine [outside] <=> H+ [inside] + D-Cysteine [inside] (rxn12613; gapfilling)
2 H+ [outside] + Oxalate [outside] <=> 2 H+ [inside] + Oxalate [inside] (rxn12615; gapfilling)
H+ [outside] + ala-L-Thr-L [outside] <=> H+ [inside] + ala-L-Thr-L [inside] (rxn12616; gapfilling)
H+ [outside] + D-Glucosamine phosphate [outside] <=> H+ [inside] + D-Glucosamine phosphate [inside] (rxn12617; gapfilling)
H+ [outside] + Phycite [outside] <=> H+ [inside] + Phycite [inside] (rxn12618; gapfilling)
H+ [outside] + Melezitose [outside] <=> H+ [inside] + Melezitose [inside] (rxn12619; gapfilling)
H+ [outside] + L-Xylose [outside] <=> H+ [inside] + L-Xylose [inside] (rxn12620; gapfilling)
H+ [inside] + Cysteamine [outside] <=> H+ [outside] + Cysteamine [inside] (rxn12622; gapfilling)
H+ [outside] + L-Lyxitol [outside] <=> H+ [inside] + L-Lyxitol [inside] (rxn12623; gapfilling)
H+ [outside] + L-Sorbose [outside] <=> H+ [inside] + L-Sorbose [inside] (rxn12624; gapfilling)
H+ [inside] + L-alanylglycine [outside] <=> H+ [outside] + L-alanylglycine [inside] (rxn12625; gapfilling)
H+ [outside] + Glycogen [outside] <=> H+ [inside] + Glycogen [inside] (rxn12627; gapfilling)
H+ [outside] + ala-L-asp-L [outside] <=> H+ [inside] + ala-L-asp-L [inside] (rxn12628; gapfilling)
H+ [outside] + (S)-2-Aminobutanoate [outside] <=> H+ [inside] + (S)-2-Aminobutanoate [inside] (rxn12629; gapfilling)
H+ [outside] + N-Acetyl-D-glucosamine [outside] <=> H+ [inside] + N-Acetyl-D-glucosamine [inside] (rxn12630; gapfilling)
Acyl-CoA [outside] <=> Acyl-CoA [inside] (rxn12632; gapfilling)
dATP [outside] <=> dATP [inside] (rxn12647; gapfilling)
dGTP [outside] <=> dGTP [inside] (rxn12648; gapfilling)
Menaquinone 7 [outside] <=> Menaquinone 7 [inside] (rxn12664; gapfilling)
NADH [inside] + 3 H+ [inside] + Menaquinone 7 [inside] <=> NAD [inside] + 2 H+ [outside] + mql7 [inside] (rxn12665; gapfilling)
Pyridoxal [outside] <=> Pyridoxal [inside] (rxn12666; gapfilling)
2-Dehydro-D-gluconate [inside] <=> 2-Dehydro-D-gluconate [outside] (rxn12784; gapfilling)
H2CO3 [outside] + Na+ [outside] <=> H2CO3 [inside] + Na+ [inside] (rxn12800; gapfilling)
Sulfate [outside] + 2 Na+ [outside] <=> Sulfate [inside] + 2 Na+ [inside] (rxn12811; gapfilling)
Lanosterol [outside] <=> Lanosterol [inside] (rxn12860; gapfilling)
4,4-dimethylzymosterol [outside] <=> 4,4-dimethylzymosterol [inside] (rxn12861; gapfilling)
Fecosterol [outside] <=> Fecosterol [inside] (rxn12862; gapfilling)
Episterol [outside] <=> Episterol [inside] (rxn12863; gapfilling)
H+ [outside] + Oligopeptide [outside] <=> H+ [inside] + Oligopeptide [inside] (rxn13074; gapfilling)
Pyridoxol [outside] <=> Pyridoxol [inside] (rxn13097; gapfilling)
Sorbose [outside] <=> Sorbose [inside] (rxn13125; gapfilling)
H+ [outside] + beta-D-Fucose [outside] <=> H+ [inside] + beta-D-Fucose [inside] (rxn13126; gapfilling)
H+ [outside] + D-Gulitol [outside] <=> H+ [inside] + D-Gulitol [inside] (rxn13127; gapfilling)
H+ [outside] + Glucosamine [outside] <=> H+ [inside] + Glucosamine [inside] (rxn13128; gapfilling)
H+ [outside] + D-Rhamnose [outside] <=> H+ [inside] + D-Rhamnose [inside] (rxn13129; gapfilling)
2-methylbutyl acetate [inside] <=> 2-methylbutyl acetate [outside] (rxn13188; gapfilling)
2-Methylbutanal [inside] <=> 2-Methylbutanal [outside] (rxn13189; gapfilling)
2-methyl-1-butanol [inside] <=> 2-methyl-1-butanol [outside] (rxn13191; gapfilling)
2-methylpropanal [inside] <=> 2-methylpropanal [outside] (rxn13193; gapfilling)
2-phenylethanol [outside] <=> 2-phenylethanol [inside] (rxn13196; gapfilling)
3-Methylbutanal [inside] <=> 3-Methylbutanal [outside] (rxn13201; gapfilling)
Acetic ester [inside] <=> Acetic ester [outside] (rxn13214; gapfilling)
Isoamyl acetate [inside] <=> Isoamyl acetate [outside] (rxn13315; gapfilling)
Isoamyl alcohol [inside] <=> Isoamyl alcohol [outside] (rxn13316; gapfilling)
isobutyl acetate [inside] <=> isobutyl acetate [outside] (rxn13318; gapfilling)
Isobutyl alcohol [inside] <=> Isobutyl alcohol [outside] (rxn13319; gapfilling)
Tryptophol [inside] <=> Tryptophol [outside] (rxn13324; gapfilling)
N,N-bisformyl-dityrosine [inside] <=> N,N-bisformyl-dityrosine [outside] (rxn13362; gapfilling)
Oxaloacetate [inside] <=> Oxaloacetate [outside] (rxn13365; gapfilling)
octadecadienoate (n-C18:2) [outside] <=> octadecadienoate (n-C18:2) [inside] (rxn13366; gapfilling)
Phenethyl acetate [inside] <=> Phenethyl acetate [outside] (rxn13377; gapfilling)
H+ [inside] + Putrescine [outside] <=> H+ [outside] + Putrescine [inside] (rxn13392; gapfilling)
H+ [inside] + Spermine [outside] <=> H+ [outside] + Spermine [inside] (rxn13398; gapfilling)
H+ [outside] + heptadecanoate (C17:0) [outside] <=> H+ [inside] + heptadecanoate (C17:0) [inside] (rxn13478; gapfilling)
D-Alanine [outside] + Na+ [outside] <=> D-Alanine [inside] + Na+ [inside] (rxn13660; gapfilling)
H+ [outside] + chromate [outside] <=> H+ [inside] + chromate [inside] (rxn13686; gapfilling)
H2O2 [inside] + 2 Cytochrome c2+ [outside] <=> 2 H2O [inside] + 2 Cytochrome c3+ [outside] (rxn13687; gapfilling)
0.5 O2 [inside] + 2 H+ [inside] + 2 Cytochrome c2+ [inside] <=> H2O [inside] + 2 H+ [outside] + 2 Cytochrome c3+ [inside] (rxn13688; gapfilling)
4 H+ [inside] + 2 Cytochrome c3+ [inside] + Ubiquinol-8 [inside] <=> 4 H+ [outside] + 2 Cytochrome c2+ [inside] + Ubiquinone-8 [inside] (rxn13689; gapfilling)
DMSO [inside] + mql7 [outside] <=> H2O [inside] + Methyl sulfide [inside] + Menaquinone 7 [outside] (rxn13692; gapfilling)
DMSO [inside] + methymenaquinol 7 [outside] <=> H2O [inside] + Methyl sulfide [inside] + methylmenaquinone 7 [outside] (rxn13693; gapfilling)
Formate [inside] + 2 H+ [outside] + methylmenaquinone 7 [outside] <=> CO2 [inside] + H+ [inside] + methymenaquinol 7 [outside] (rxn13700; gapfilling)
Formate [inside] + 2 H+ [outside] + Menaquinone 7 [outside] <=> CO2 [inside] + H+ [inside] + mql7 [outside] (rxn13701; gapfilling)
2 Fe+3 [inside] + mql7 [outside] <=> 2 H+ [inside] + 2 Fe+2 [inside] + Menaquinone 7 [outside] (rxn13702; gapfilling)
2 Fe+3 [inside] + methymenaquinol 7 [outside] <=> 2 H+ [inside] + 2 Fe+2 [inside] + methylmenaquinone 7 [outside] (rxn13703; gapfilling)
Fumarate [inside] + mql7 [outside] <=> Succinate [inside] + Menaquinone 7 [outside] (rxn13706; gapfilling)
Fumarate [inside] + methymenaquinol 7 [outside] <=> Succinate [inside] + methylmenaquinone 7 [outside] (rxn13707; gapfilling)
Formamide [inside] <=> Formamide [outside] (rxn13708; gapfilling)
Menaquinone 7 [inside] + H2 [outside] <=> mql7 [inside] (rxn13715; gapfilling)
H2 [inside] + methylmenaquinone 7 [outside] <=> methymenaquinol 7 [outside] (rxn13716; gapfilling)
H+ [outside] + Mg [inside] <=> H+ [inside] + Mg [outside] (rxn13722; gapfilling)
2 H+ [inside] + mql7 [outside] + Manganese(IV) oxide [inside] <=> 2 H2O [inside] + Mn2+ [inside] + Menaquinone 7 [outside] (rxn13723; gapfilling)
2 H+ [inside] + methymenaquinol 7 [outside] + Manganese(IV) oxide [inside] <=> 2 H2O [inside] + Mn2+ [inside] + methylmenaquinone 7 [outside] (rxn13724; gapfilling)
NADH [inside] + 5 H+ [inside] + Ubiquinone-8 [inside] <=> NAD [inside] + 4 H+ [outside] + Ubiquinol-8 [inside] (rxn13726; gapfilling)
NADH [inside] + 5 H+ [inside] + Menaquinone 7 [inside] <=> NAD [inside] + 4 H+ [outside] + mql7 [inside] (rxn13727; gapfilling)
NADH [inside] + 5 H+ [inside] + methylmenaquinone 7 [inside] <=> NAD [inside] + 4 H+ [outside] + methymenaquinol 7 [inside] (rxn13729; gapfilling)
H+ [inside] + Nitrate [inside] + mql7 [outside] <=> H2O [inside] + Nitrite [inside] + Menaquinone 7 [outside] (rxn13732; gapfilling)
H+ [inside] + Nitrate [inside] + methymenaquinol 7 [outside] <=> H2O [inside] + Nitrite [inside] + methylmenaquinone 7 [outside] (rxn13733; gapfilling)
H+ [inside] + Nitrite [inside] + 3 methymenaquinol 7 [outside] <=> 2 H2O [inside] + NH3 [inside] + 3 methylmenaquinone 7 [outside] (rxn13734; gapfilling)
H+ [inside] + Nitrite [inside] + 3 mql7 [outside] <=> 2 H2O [inside] + NH3 [inside] + 3 Menaquinone 7 [outside] (rxn13735; gapfilling)
Sulfite [inside] + 3 methymenaquinol 7 [outside] <=> 3 H2O [inside] + H2S [inside] + 3 methylmenaquinone 7 [outside] (rxn13746; gapfilling)
H+ [inside] + (CH3)3NO [inside] + Ubiquinol-8 [outside] <=> H2O [inside] + (CH3)3N [inside] + Ubiquinone-8 [outside] (rxn13748; gapfilling)
Tetrathionate [inside] + methymenaquinol 7 [outside] <=> 2 H2S2O3 [inside] + methylmenaquinone 7 [outside] (rxn13752; gapfilling)
NADH [inside] + H+ [inside] + 2 Na+ [inside] + Ubiquinone-8 [inside] <=> NAD [inside] + 2 Na+ [outside] + Ubiquinol-8 [inside] (rxn13753; gapfilling)
H+ [outside] + Arsenate [outside] <=> H+ [inside] + Arsenate [inside] (rxn13759; gapfilling)
Isoprene [outside] <=> Isoprene [inside] (rxn13765; gapfilling)
S-Ribosylhomocysteine [inside] <=> S-Ribosylhomocysteine [outside] (rxn13778; gapfilling)
3-4-dihydroxy-2-butanone4-phosphate [inside] <=> 3-4-dihydroxy-2-butanone4-phosphate [outside] (rxn13779; gapfilling)
2 H+ [outside] + Dephospho-CoA [outside] <=> 2 H+ [inside] + Dephospho-CoA [inside] (rxn13781; gapfilling)
NADP [inside] + GLCN [outside] <=> NADPH [inside] + H+ [inside] + 2-Dehydro-D-gluconate [outside] (rxn13790; gapfilling)
5-Methylthioadenosine [inside] <=> 5-Methylthioadenosine [outside] (rxn13799; gapfilling)
L-Ascorbate [outside] + H+ [outside] <=> L-Ascorbate [inside] + H+ [inside] (rxn13811; gapfilling)
5'-Deoxyadenosine [inside] <=> 5'-Deoxyadenosine [outside] (rxn13822; gapfilling)
H2O [inside] + ATP [inside] + Fe [outside] <=> ADP [inside] + Phosphate [inside] + Fe [inside] + H+ [inside] (rxn13831; gapfilling)
H2O [inside] + ATP [inside] + N-Formyl-L-methionine [outside] <=> ADP [inside] + Phosphate [inside] + H+ [inside] + N-Formyl-L-methionine [inside] (rxn13832; gapfilling)
NADP [inside] + D-Glucose [outside] <=> NADPH [inside] + H+ [inside] + Gluconolactone [outside] (rxn13834; gapfilling)
H2O [inside] + Gluconolactone [outside] <=> H+ [inside] + GLCN [outside] (rxn13836; gapfilling)
H+ [outside] + Glutarate [outside] <=> H+ [inside] + Glutarate [inside] (rxn13837; gapfilling)
H2O [inside] + ATP [inside] + H+ [inside] + K+ [outside] <=> ADP [inside] + Phosphate [inside] + 2 H+ [outside] + K+ [inside] (rxn13842; gapfilling)
H2O [inside] + ATP [inside] + D-Mannose [outside] <=> ADP [inside] + Phosphate [inside] + H+ [inside] + D-Mannose [inside] (rxn13849; gapfilling)
H2O [inside] + ATP [inside] + D-Mannitol [outside] <=> ADP [inside] + Phosphate [inside] + H+ [inside] + D-Mannitol [inside] (rxn13853; gapfilling)
H+ [outside] + cis,cis-Muconate [outside] <=> H+ [inside] + cis,cis-Muconate [inside] (rxn13854; gapfilling)
H+ [outside] + 2-oxohexanedioic acid [outside] <=> H+ [inside] + 2-oxohexanedioic acid [inside] (rxn13865; gapfilling)
H2O [inside] + ATP [inside] + Pseudomonas aeruginosa A-band lipopolysaccharide [inside] <=> ADP [inside] + Phosphate [inside] + H+ [inside] + Pseudomonas aeruginosa A-band lipopolysaccharide [outside] (rxn13875; gapfilling)
H2O [inside] + ATP [inside] + Peptide [outside] <=> ADP [inside] + Phosphate [inside] + H+ [inside] + Peptide [inside] (rxn13886; gapfilling)
H2O [inside] + ATP [inside] + Phosphonate [outside] <=> ADP [inside] + Phosphate [inside] + H+ [inside] + Phosphonate [inside] (rxn13892; gapfilling)
2-heptyl-3-hydroxy-4-quinolone [inside] <=> 2-heptyl-3-hydroxy-4-quinolone [outside] (rxn13924; gapfilling)
Ubiquinol-8 [inside] + Cytochrome-C-ox [inside] <=> 2 H+ [outside] + Ubiquinone-8 [inside] + Cytochrome-C-red [inside] (rxn14412; gapfilling)
Menaquinol 8 [inside] + Cytochrome-C-ox [inside] <=> 2 H+ [outside] + Menaquinone 8 [inside] + Cytochrome-C-red [inside] (rxn14414; gapfilling)
0.5 O2 [inside] + 4 H+ [inside] + 3 Cytochrome-C-red [inside] <=> H2O [inside] + 2 H+ [outside] + 3 Cytochrome-C-ox [inside] (rxn14415; gapfilling)
0.5 O2 [inside] + 6 H+ [inside] + Cytochrome-C-red [inside] <=> H2O [inside] + 4 H+ [outside] + Cytochrome-C-ox [inside] (rxn14416; gapfilling)
Ubiquinol-8 [inside] + Cytochrome-bd-ox [inside] <=> 2 H+ [outside] + Ubiquinone-8 [inside] + Cytochrome-bd-red [inside] (rxn14418; gapfilling)
0.5 O2 [inside] + 4 H+ [inside] + Cytochrome-bd-red [inside] <=> H2O [inside] + 2 H+ [outside] + Cytochrome-bd-ox [inside] (rxn14419; gapfilling)
Menaquinol 8 [inside] + Cytochrome-bd-ox [inside] <=> 2 H+ [outside] + Menaquinone 8 [inside] + Cytochrome-bd-red [inside] (rxn14420; gapfilling)
Ubiquinol-8 [inside] + Cytochrome-bo-ox [inside] <=> 2 H+ [outside] + Ubiquinone-8 [inside] + Cytochrome-bo-red [inside] (rxn14421; gapfilling)
0.5 O2 [inside] + 4 H+ [inside] + Cytochrome-bo-red [inside] <=> H2O [inside] + 2 H+ [outside] + Cytochrome-bo-ox [inside] (rxn14422; gapfilling)
Menaquinol 8 [inside] + Cytochrome-aa-ox [inside] <=> 2 H+ [outside] + Menaquinone 8 [inside] + Cytochrome-aa-red [inside] (rxn14423; gapfilling)
0.5 O2 [inside] + 4 H+ [inside] + Cytochrome-aa-red [inside] <=> H2O [inside] + 2 H+ [outside] + Cytochrome-aa-ox [inside] (rxn14424; gapfilling)
Ubiquinol-8 [inside] + Cytochrome-cbb-ox [inside] <=> 2 H+ [outside] + Ubiquinone-8 [inside] + Cytochrome-cbb-red [inside] (rxn14425; gapfilling)
0.5 O2 [inside] + 4 H+ [inside] + Cytochrome-cbb-red [inside] <=> H2O [inside] + 2 H+ [outside] + Cytochrome-cbb-ox [inside] (rxn14426; gapfilling)
3 H+ [outside] + Nitrate [inside] + Cytochrome-C-red [inside] <=> H2O [inside] + Nitrite [inside] + Cytochrome-C-ox [inside] (rxn14427; gapfilling)
2 S-Adenosyl-L-methionine [inside] + L-Cysteine [outside] + Dethiobiotin [inside] + Sulfurated-Sulfur-Acceptors [inside] <=> L-Alanine [outside] + 2 L-Methionine [inside] + BIOT [inside] + 2 5'-Deoxyadenosine [inside] + Unsulfurated-Sulfur-Acceptors [inside] (rxn17732; gapfilling)
H2O [inside] + ATP [inside] + Phospholipids [inside] <=> ADP [inside] + Phosphate [inside] + H+ [inside] + Phospholipids [outside] (rxn18188; gapfilling)
H2O [inside] + ATP [inside] + 1,2-(9Z,12Z,15Z-octadecatrienoyl)-sn-glycero-3-phosphocholine [inside] => ADP [inside] + Phosphate [inside] + H+ [inside] + 1,2-(9Z,12Z,15Z-octadecatrienoyl)-sn-glycero-3-phosphocholine [outside] (rxn18189; gapfilling)
H2O [inside] + ATP [inside] + 1,2-dihexadecanoyl-sn-glycero-3-phosphocholine [inside] => ADP [inside] + Phosphate [inside] + H+ [inside] + 1,2-dihexadecanoyl-sn-glycero-3-phosphocholine [outside] (rxn18190; gapfilling)
H2O [inside] + ATP [inside] + 1-Palmitoylglycerol 3-phosphate [inside] => ADP [inside] + Phosphate [inside] + H+ [inside] + 1-Palmitoylglycerol 3-phosphate [outside] (rxn18191; gapfilling)
H2O [inside] + ATP [inside] + 2,3-Bis-O-(geranylgeranyl)glycerol 1-phosphate [inside] => ADP [inside] + Phosphate [inside] + H+ [inside] + 2,3-Bis-O-(geranylgeranyl)glycerol 1-phosphate [outside] (rxn18192; gapfilling)
H2O [inside] + ATP [inside] + CDP-2,3-bis-O-(geranylgeranyl)-sn-glycerol [inside] => ADP [inside] + Phosphate [inside] + H+ [inside] + CDP-2,3-bis-O-(geranylgeranyl)-sn-glycerol [outside] (rxn18193; gapfilling)
H2O [inside] + ATP [inside] + AIP [inside] => ADP [inside] + Phosphate [inside] + H+ [inside] + AIP [outside] (rxn18194; gapfilling)
H2O [inside] + ATP [inside] + AI [inside] => ADP [inside] + Phosphate [inside] + H+ [inside] + AI [outside] (rxn18195; gapfilling)
H2O [inside] + ATP [inside] + C20-C25 archaetidylinositol [inside] => ADP [inside] + Phosphate [inside] + H+ [inside] + C20-C25 archaetidylinositol [outside] (rxn18196; gapfilling)
H2O [inside] + ATP [inside] + C25, C25 diether lipid [inside] => ADP [inside] + Phosphate [inside] + H+ [inside] + C25, C25 diether lipid [outside] (rxn18197; gapfilling)
H2O [inside] + ATP [inside] + 1-palmitoyl-2-vernoloyl-phosphatidylcholine [inside] => ADP [inside] + Phosphate [inside] + H+ [inside] + 1-palmitoyl-2-vernoloyl-phosphatidylcholine [outside] (rxn18198; gapfilling)
H2O [inside] + ATP [inside] + phosphatidylserine (dioctadecanoyl, n-C18:0) [inside] => ADP [inside] + Phosphate [inside] + H+ [inside] + phosphatidylserine (dioctadecanoyl, n-C18:0) [outside] (rxn18199; gapfilling)
H2O [inside] + ATP [inside] + 1,2-dipalmitoyl-phosphatidylserine [inside] => ADP [inside] + Phosphate [inside] + H+ [inside] + 1,2-dipalmitoyl-phosphatidylserine [outside] (rxn18200; gapfilling)
H2O [inside] + ATP [inside] + phosphatidylethanolamine (dioctadecanoyl, n-C18:0) [inside] => ADP [inside] + Phosphate [inside] + H+ [inside] + phosphatidylethanolamine (dioctadecanoyl, n-C18:0) [outside] (rxn18201; gapfilling)
H2O [inside] + ATP [inside] + 1,2-dipalmitoyl-phosphatidyl-ethanolamine [inside] => ADP [inside] + Phosphate [inside] + H+ [inside] + 1,2-dipalmitoyl-phosphatidyl-ethanolamine [outside] (rxn18202; gapfilling)
H2O [inside] + ATP [inside] + phosphatidylglycerophosphate (dioctadecanoyl, n-C18:0) [inside] => ADP [inside] + Phosphate [inside] + H+ [inside] + phosphatidylglycerophosphate (dioctadecanoyl, n-C18:0) [outside] (rxn18203; gapfilling)
H2O [inside] + ATP [inside] + 1,2-dipalmitoyl-phosphatidylglycerol-phosphate [inside] => ADP [inside] + Phosphate [inside] + H+ [inside] + 1,2-dipalmitoyl-phosphatidylglycerol-phosphate [outside] (rxn18204; gapfilling)
H2O [inside] + ATP [inside] + phosphatidylglycerol (dioctadecanoyl, n-C18:0) [inside] => ADP [inside] + Phosphate [inside] + H+ [inside] + phosphatidylglycerol (dioctadecanoyl, n-C18:0) [outside] (rxn18205; gapfilling)
H2O [inside] + ATP [inside] + 1-(9Z,12Z-octadecadienoyl)-sn-glycero-3-phosphocholine [inside] => ADP [inside] + Phosphate [inside] + H+ [inside] + 1-(9Z,12Z-octadecadienoyl)-sn-glycero-3-phosphocholine [outside] (rxn18206; gapfilling)
H2O [inside] + ATP [inside] + 1,2-(9Z-octadecenoyl)-sn-glycero-3-phosphocholine [inside] => ADP [inside] + Phosphate [inside] + H+ [inside] + 1,2-(9Z-octadecenoyl)-sn-glycero-3-phosphocholine [outside] (rxn18207; gapfilling)
H2O [inside] + ATP [inside] + 1,2-(9Z,12Z-octadecadienoyl)-sn-glycero-3-phosphocholine [inside] => ADP [inside] + Phosphate [inside] + H+ [inside] + 1,2-(9Z,12Z-octadecadienoyl)-sn-glycero-3-phosphocholine [outside] (rxn18208; gapfilling)
H2O [inside] + ATP [inside] + 1-18:1-2-16:0-phosphatidylglycerol [inside] => ADP [inside] + Phosphate [inside] + H+ [inside] + 1-18:1-2-16:0-phosphatidylglycerol [outside] (rxn18209; gapfilling)
H2O [inside] + ATP [inside] + 1-(9Z-octadecenoyl)-2-(3E-hexadecenoyl)-sn-glycero-3-phospho-(1'-sn-glycerol) [inside] => ADP [inside] + Phosphate [inside] + H+ [inside] + 1-(9Z-octadecenoyl)-2-(3E-hexadecenoyl)-sn-glycero-3-phospho-(1'-sn-glycerol) [outside] (rxn18210; gapfilling)
H2O [inside] + ATP [inside] + 1-(9Z,12Z-octadecadienoyl)-2-(3E-hexadecenoyl)-sn-glycero-3-phospho-(1'-sn-glycerol) [inside] => ADP [inside] + Phosphate [inside] + H+ [inside] + 1-(9Z,12Z-octadecadienoyl)-2-(3E-hexadecenoyl)-sn-glycero-3-phospho-(1'-sn-glycerol) [outside] (rxn18211; gapfilling)
H2O [inside] + ATP [inside] + 1-(9Z,12Z,15Z-octadecatrienoyl)-2-(3E-hexadecenoyl)-sn-glycero-3-phospho-(1'-sn-glycerol) [inside] => ADP [inside] + Phosphate [inside] + H+ [inside] + 1-(9Z,12Z,15Z-octadecatrienoyl)-2-(3E-hexadecenoyl)-sn-glycero-3-phospho-(1'-sn-glycerol) [outside] (rxn18212; gapfilling)
H2O [inside] + ATP [inside] + 1-(9Z,12Z-octadecadienoyl)-2-hexadecanoyl-sn-glycero-3-phospho-(1'-sn-glycerol) [inside] => ADP [inside] + Phosphate [inside] + H+ [inside] + 1-(9Z,12Z-octadecadienoyl)-2-hexadecanoyl-sn-glycero-3-phospho-(1'-sn-glycerol) [outside] (rxn18213; gapfilling)
H2O [inside] + ATP [inside] + 1-(9Z,12Z,15Z-octadecatrienoyl)-2-hexadecanoyl-sn-glycero-3-phospho-(1'-sn-glycerol) [inside] => ADP [inside] + Phosphate [inside] + H+ [inside] + 1-(9Z,12Z,15Z-octadecatrienoyl)-2-hexadecanoyl-sn-glycero-3-phospho-(1'-sn-glycerol) [outside] (rxn18214; gapfilling)
H2O [inside] + ATP [inside] + 1-18:2-2-18:1-phosphatidylcholine [inside] => ADP [inside] + Phosphate [inside] + H+ [inside] + 1-18:2-2-18:1-phosphatidylcholine [outside] (rxn18215; gapfilling)
H2O [inside] + ATP [inside] + 1-18:3-2-18:1-phosphatidylcholine [inside] => ADP [inside] + Phosphate [inside] + H+ [inside] + 1-18:3-2-18:1-phosphatidylcholine [outside] (rxn18216; gapfilling)
H2O [inside] + ATP [inside] + 1-18:3-2-18:2-phosphatidylcholine [inside] => ADP [inside] + Phosphate [inside] + H+ [inside] + 1-18:3-2-18:2-phosphatidylcholine [outside] (rxn18217; gapfilling)
H2O [inside] + ATP [inside] + 1-(9Z-octadecenoyl)-2-(9Z,12Z-octadecadienoyl)-sn-glycero-3-phosphocholine [inside] => ADP [inside] + Phosphate [inside] + H+ [inside] + 1-(9Z-octadecenoyl)-2-(9Z,12Z-octadecadienoyl)-sn-glycero-3-phosphocholine [outside] (rxn18218; gapfilling)
H2O [inside] + ATP [inside] + 1-(9Z-octadecenoyl)-2-(9Z,12Z,15Z-octadecatrienoyl)-sn-glycero-3-phosphocholine [inside] => ADP [inside] + Phosphate [inside] + H+ [inside] + 1-(9Z-octadecenoyl)-2-(9Z,12Z,15Z-octadecatrienoyl)-sn-glycero-3-phosphocholine [outside] (rxn18219; gapfilling)
H2O [inside] + ATP [inside] + 1-(9Z,12Z-octadecadienoyl)-2-(9Z,12Z,15Z-octadecatrienoyl)-sn-glycero-3-phosphocholine [inside] => ADP [inside] + Phosphate [inside] + H+ [inside] + 1-(9Z,12Z-octadecadienoyl)-2-(9Z,12Z,15Z-octadecatrienoyl)-sn-glycero-3-phosphocholine [outside] (rxn18220; gapfilling)
H2O [inside] + ATP [inside] + 1-Hexadecanoyl-2-(9Z-octadecenoyl)-sn-glycero-3-phosphocholine [inside] => ADP [inside] + Phosphate [inside] + H+ [inside] + 1-Hexadecanoyl-2-(9Z-octadecenoyl)-sn-glycero-3-phosphocholine [outside] (rxn18221; gapfilling)
H2O [inside] + ATP [inside] + 1-16:0-2-18:2-phosphatidylcholine [inside] => ADP [inside] + Phosphate [inside] + H+ [inside] + 1-16:0-2-18:2-phosphatidylcholine [outside] (rxn18222; gapfilling)
H2O [inside] + ATP [inside] + 1-16:0-2-18:3-phosphatidylcholine [inside] => ADP [inside] + Phosphate [inside] + H+ [inside] + 1-16:0-2-18:3-phosphatidylcholine [outside] (rxn18223; gapfilling)
H2O [inside] + ATP [inside] + 1,2-dihexadecanoyl-sn-glycero-3-phospho-(1'-sn-glycerol) [inside] => ADP [inside] + Phosphate [inside] + H+ [inside] + 1,2-dihexadecanoyl-sn-glycero-3-phospho-(1'-sn-glycerol) [outside] (rxn18224; gapfilling)
H2O [inside] + ATP [inside] + 1-16:0-2-trans-16:1-phosphatidylglycerol [inside] => ADP [inside] + Phosphate [inside] + H+ [inside] + 1-16:0-2-trans-16:1-phosphatidylglycerol [outside] (rxn18225; gapfilling)
H2O [inside] + ATP [inside] + 1-18:0-2-16:0-phosphatidylglycerol [inside] => ADP [inside] + Phosphate [inside] + H+ [inside] + 1-18:0-2-16:0-phosphatidylglycerol [outside] (rxn18226; gapfilling)
H2O [inside] + ATP [inside] + 1-18:0-2-trans-16:1-phosphatidylglycerol [inside] => ADP [inside] + Phosphate [inside] + H+ [inside] + 1-18:0-2-trans-16:1-phosphatidylglycerol [outside] (rxn18227; gapfilling)
H2O [inside] + ATP [inside] + 1-(9Z-octadecenoyl)-2-hexadecanoyl-sn-glycero-3-phosphate [inside] => ADP [inside] + Phosphate [inside] + H+ [inside] + 1-(9Z-octadecenoyl)-2-hexadecanoyl-sn-glycero-3-phosphate [outside] (rxn18228; gapfilling)
H2O [inside] + ATP [inside] + 1-16:0-2-18:2-phosphatidate [inside] => ADP [inside] + Phosphate [inside] + H+ [inside] + 1-16:0-2-18:2-phosphatidate [outside] (rxn18229; gapfilling)
H2O [inside] + ATP [inside] + 1-(9Z,12Z,15Z-octadecatrienoyl)-2-(7Z, 10Z, 13Z-hexadecatrienoyl)-sn-glycero-3-phosphate [inside] => ADP [inside] + Phosphate [inside] + H+ [inside] + 1-(9Z,12Z,15Z-octadecatrienoyl)-2-(7Z, 10Z, 13Z-hexadecatrienoyl)-sn-glycero-3-phosphate [outside] (rxn18230; gapfilling)
H2O [inside] + ATP [inside] + 1-18:0-2-18:2-phosphatidate [inside] => ADP [inside] + Phosphate [inside] + H+ [inside] + 1-18:0-2-18:2-phosphatidate [outside] (rxn18231; gapfilling)
H2O [inside] + ATP [inside] + 1,2-(9Z-octadecenoyl)-sn-glycero-3-phosphate [inside] => ADP [inside] + Phosphate [inside] + H+ [inside] + 1,2-(9Z-octadecenoyl)-sn-glycero-3-phosphate [outside] (rxn18232; gapfilling)
H2O [inside] + ATP [inside] + 1-18:0-2-18:3-phosphatidate [inside] => ADP [inside] + Phosphate [inside] + H+ [inside] + 1-18:0-2-18:3-phosphatidate [outside] (rxn18233; gapfilling)
H2O [inside] + ATP [inside] + 1-(9Z-octadecenoyl)-2-(9Z, 12Z-octadecadienoyl)-sn-glycero-3-phosphate [inside] => ADP [inside] + Phosphate [inside] + H+ [inside] + 1-(9Z-octadecenoyl)-2-(9Z, 12Z-octadecadienoyl)-sn-glycero-3-phosphate [outside] (rxn18234; gapfilling)
H2O [inside] + ATP [inside] + 1,2-(9Z, 12Z-octadecadienoyl)-sn-glycero-3-phosphate [inside] => ADP [inside] + Phosphate [inside] + H+ [inside] + 1,2-(9Z, 12Z-octadecadienoyl)-sn-glycero-3-phosphate [outside] (rxn18235; gapfilling)
H2O [inside] + ATP [inside] + 1-(9Z-octadecenoyl)-2-(9Z,12Z,15Z-octadecatrienoyl)-sn-glycero-3-phosphate [inside] => ADP [inside] + Phosphate [inside] + H+ [inside] + 1-(9Z-octadecenoyl)-2-(9Z,12Z,15Z-octadecatrienoyl)-sn-glycero-3-phosphate [outside] (rxn18236; gapfilling)
H2O [inside] + ATP [inside] + 1-(9Z,12Z-octadecadienoyl)-2-(9Z,12Z,15Z-octadecatrienoyl)-sn-glycero-3-phosphate [inside] => ADP [inside] + Phosphate [inside] + H+ [inside] + 1-(9Z,12Z-octadecadienoyl)-2-(9Z,12Z,15Z-octadecatrienoyl)-sn-glycero-3-phosphate [outside] (rxn18237; gapfilling)
H2O [inside] + ATP [inside] + 1,2-(9Z, 12Z,15Z-octadecatrienoyl)-sn-glycero-3-phosphate [inside] => ADP [inside] + Phosphate [inside] + H+ [inside] + 1,2-(9Z, 12Z,15Z-octadecatrienoyl)-sn-glycero-3-phosphate [outside] (rxn18238; gapfilling)
H2O [inside] + ATP [inside] + 1-(9Z-hexadecenoyl)-2-(9Z,12Z,15Z-octadecatrienoyl)-sn-glycero-3-phosphocholine [inside] => ADP [inside] + Phosphate [inside] + H+ [inside] + 1-(9Z-hexadecenoyl)-2-(9Z,12Z,15Z-octadecatrienoyl)-sn-glycero-3-phosphocholine [outside] (rxn18239; gapfilling)
H2O [inside] + ATP [inside] + 1-18:0-2-18:1-phosphatidylcholine [inside] => ADP [inside] + Phosphate [inside] + H+ [inside] + 1-18:0-2-18:1-phosphatidylcholine [outside] (rxn18240; gapfilling)
H2O [inside] + ATP [inside] + 1-18:0-2-18:2-phosphatidylcholine [inside] => ADP [inside] + Phosphate [inside] + H+ [inside] + 1-18:0-2-18:2-phosphatidylcholine [outside] (rxn18241; gapfilling)
H2O [inside] + ATP [inside] + 1-18:0-2-18:3-phosphatidylcholine [inside] => ADP [inside] + Phosphate [inside] + H+ [inside] + 1-18:0-2-18:3-phosphatidylcholine [outside] (rxn18242; gapfilling)
H2O [inside] + ATP [inside] + 1-Hexadecanoyl-2-(9Z-octadecenoyl)-sn-glycero-3-phosphoethanolamine [inside] => ADP [inside] + Phosphate [inside] + H+ [inside] + 1-Hexadecanoyl-2-(9Z-octadecenoyl)-sn-glycero-3-phosphoethanolamine [outside] (rxn18243; gapfilling)
H2O [inside] + ATP [inside] + 1-16:0-2-18:2-phosphatidylethanolamine [inside] => ADP [inside] + Phosphate [inside] + H+ [inside] + 1-16:0-2-18:2-phosphatidylethanolamine [outside] (rxn18244; gapfilling)
H2O [inside] + ATP [inside] + 1-16:0-2-18:3-phosphatidylethanolamine [inside] => ADP [inside] + Phosphate [inside] + H+ [inside] + 1-16:0-2-18:3-phosphatidylethanolamine [outside] (rxn18245; gapfilling)
H2O [inside] + ATP [inside] + 1-(9Z-hexadecenoyl)-2-(9Z,12Z-octadecadienoyl)-sn-glycero-3-phosphoethanolamine [inside] => ADP [inside] + Phosphate [inside] + H+ [inside] + 1-(9Z-hexadecenoyl)-2-(9Z,12Z-octadecadienoyl)-sn-glycero-3-phosphoethanolamine [outside] (rxn18246; gapfilling)
H2O [inside] + ATP [inside] + 1-(9Z-hexadecenoyl)-2-(9Z,12Z,15Z-octadecatrienoyl)-sn-glycero-3-phosphoethanolamine [inside] => ADP [inside] + Phosphate [inside] + H+ [inside] + 1-(9Z-hexadecenoyl)-2-(9Z,12Z,15Z-octadecatrienoyl)-sn-glycero-3-phosphoethanolamine [outside] (rxn18247; gapfilling)
H2O [inside] + ATP [inside] + 1-18:0-2-18:1-phosphatidylethanolamine [inside] => ADP [inside] + Phosphate [inside] + H+ [inside] + 1-18:0-2-18:1-phosphatidylethanolamine [outside] (rxn18248; gapfilling)
H2O [inside] + ATP [inside] + 1-18:0-2-18:2-phosphatidylethanolamine [inside] => ADP [inside] + Phosphate [inside] + H+ [inside] + 1-18:0-2-18:2-phosphatidylethanolamine [outside] (rxn18249; gapfilling)
H2O [inside] + ATP [inside] + 1,2-(9Z-octadecenoyl)-sn-glycero-3-phosphoethanolamine [inside] => ADP [inside] + Phosphate [inside] + H+ [inside] + 1,2-(9Z-octadecenoyl)-sn-glycero-3-phosphoethanolamine [outside] (rxn18250; gapfilling)
H2O [inside] + ATP [inside] + 1-18:0-2-18:3-phosphatidylethanolamine [inside] => ADP [inside] + Phosphate [inside] + H+ [inside] + 1-18:0-2-18:3-phosphatidylethanolamine [outside] (rxn18251; gapfilling)
H2O [inside] + ATP [inside] + 1-(9Z-octadecenoyl)-2-(9Z,12Z-octadecadienoyl)-sn-glycero-3-phosphoethanolamine [inside] => ADP [inside] + Phosphate [inside] + H+ [inside] + 1-(9Z-octadecenoyl)-2-(9Z,12Z-octadecadienoyl)-sn-glycero-3-phosphoethanolamine [outside] (rxn18252; gapfilling)
H2O [inside] + ATP [inside] + 1,2-(9Z,12Z-octadecadienoyl)-sn-glycero-3-phosphoethanolamine [inside] => ADP [inside] + Phosphate [inside] + H+ [inside] + 1,2-(9Z,12Z-octadecadienoyl)-sn-glycero-3-phosphoethanolamine [outside] (rxn18253; gapfilling)
H2O [inside] + ATP [inside] + 1-(9Z-octadecenoyl)-2-(9Z,12Z,15Z-octadecatrienoyl)-sn-glycero-3-phosphoethanolamine [inside] => ADP [inside] + Phosphate [inside] + H+ [inside] + 1-(9Z-octadecenoyl)-2-(9Z,12Z,15Z-octadecatrienoyl)-sn-glycero-3-phosphoethanolamine [outside] (rxn18254; gapfilling)
H2O [inside] + ATP [inside] + 1-(9Z,12Z-octadecadienoyl)-2-(9Z,12Z,15Z-octadecatrienoyl)-sn-glycero-3-phosphoethanolamine [inside] => ADP [inside] + Phosphate [inside] + H+ [inside] + 1-(9Z,12Z-octadecadienoyl)-2-(9Z,12Z,15Z-octadecatrienoyl)-sn-glycero-3-phosphoethanolamine [outside] (rxn18255; gapfilling)